Automatic matches of the figure's words to Homo sapiens gene names (unchecked): NONO, AGR2, AVP, IFNAR1, NLRP3, AGTR1, GNAQ, HSPG2, PLCE1, PLCZ1, PLCB1, PLCB2, PLCB3, PLCB4, PLCD1, PLCD3, PLCD4, PLCG1, PLCG2, IKBKG, PRRT2, PRKCA, PRKCB, PRKCD, PRKCE, PRKCG, PRKCH, PRKCI, PRKCQ, PRKCZ, PRKD3, MYH14, MYO6, MYO10, MYO16, MYO19, MYH1, MYH10, MYH11, MYH13, MYH15, MYH16, MYH2, MYH3, MYH4, MYH6, MYH7, MYH7B, MYH8, MYH9, MYO1A, MYO1B, MYO1C, MYO1D, MYO1E, MYO1F, MYO1G, MYO1H, MYO3A, MYO3B, MYO5A, MYO5B, MYO5C, MYO7A, MYO7B, MYO9A, MYO9B, MYO15A, MYO15B, MYO18A, MYO18B, MYL1, MYL3, MYL4, MYL6, MYL6B, MYL10, MYL12A, MYL12B, MYL2, MYL5, MYL7, MYL9, MYL11, MTG1, ACTA1, ACTA2, ACTB, ACTC1, ACTG1, ACTG2

Caption: Physiology of contraction and relaxation of vascular smooth muscle. Muscle contraction occurs in response to the activation of receptors present in the membrane, such as the alpha-1 adrenergic receptor (a1R), the vasopressin-1 receptor (V1R) and the angiotensin type-1 receptor (AT1R); their activation by the selective agonist promotes the phosphorylation of the Gq protein and with that, the signaling pathway starts. With this, there is the release of calcium by the endoplasmic reticulum through phosphatidylinositol-3 (IP3); the calcium released in the cytosol binds with calmodulin (CaM), forming the calcium-calmodulin complex that phosphorylates myosin and promotes contraction. On the other hand, the nitric oxide (NO) produced by the endothelium reaches the smooth muscle, converting GTP into cGMP. cGMP dephosphorylates myosin and promotes relaxation. In addition, NO activates ATP-sensitive potassium channels (KATP), leading to hyperpolarization and inhibition of vasoconstriction. Angiotensin II (AgII); norepinephrine (NE); arginine-vasopressin (AVP); cyclic guanosine monophosphate (cGMP); guanosine triphosphate (GTP); diacyl glycerol (DAG); phospholipase C (PLC); phosphatidylinositol-4,5-bisphosphate (PIP2); protein kinase C (PKC).
Paper: Biochemical Changes in Cardiopulmonary Bypass in Cardiac Surgery: New Insights. Luan Oliveira Ferreira, et al. J Pers Med. 2023 Oct;13(10). PMC10608001, F2
Pathway figure: Physiology of contraction and relaxation of vascular smooth muscle
